Possible Homo sapiens genes, matched automatically to the figure's text: TNF, TRADD, BID, CASP9, CASP3, TRAF2, FADD

Caption: The binding of the TNF trimer to TNFR1 causes trimerization of TNFR1, resulting in formation of the Complex I consisting of TNFR1, TRADD, TRAF2 and RIP. Complex I mediates the NF-κB activation pathway through the MEKK3-IKK-IκB- NF-κB cascade, leading to expression of a battery of genes including those encoding antiapoptotic facvtors such as IAPs and c-FLIP. The JNK activation pathway is also mediated by Complex I. Sustained JNK activation is apoptotic. The internalization of the TNFR1 complex ensues formation of Complex II that contains RIP, TRADD, FADD and Caspase 8. Caspase 8 is autoactivated to trigger activation of the executor caspases −3, and −7, resulting in apoptosis. Cleavage of Bid by caspase 8 activates the mitochondrial apoptosis pathway that involves release of cytochrome c and Smac/DIABLO from mitochondria. Cytochrome c binds Apaf1 to activate caspase 9-mediated activation of executor caspases. The NF-κB activated factor c-FLIP suppresses caspase 8 activation while IAPs inhibit executor caspases. Smac released from the mitochndria suppresses IAPs to release the apoptosis brake. Complex II also mediates a necrotic cell death through ROS. See text for details.
Paper: Tumor necrosis factor and cancer, buddies or foes?. Xia WANG, et al. Acta Pharmacol Sin. ;29(11):1275-1288. PMC2631033, F1
Pathway figure: Tumor necrosis factor and cancer, buddies or foes?
